A drug

Properties
Formula: C24H32O4
Exact mass: 384.2301
Mol weight: 384.51

Efficacy
Antineoplastic, Contraceptive, Progesterone receptor agonist

Targets
NR3C3 (PGR)

Pathways of the targets
Oocyte meiosis (hsa04114)
Progesterone-mediated oocyte maturation (hsa04914)
Estrogen signaling pathway (hsa04915)

Class
Hormonal agent
DG02004  Progesterone
DG01666  Progesterone receptor agonist

The drug described above: Megestrol acetate (USP)
KEGG drug D00952
Also called: Megace (TN)

Products
MEGESTROL ACETATE (Atlantic Biologicals Corps), MEGESTROL ACETATE (Breckenridge Pharmaceutical), MEGESTROL ACETATE (Cardinal Health), MEGESTROL ACETATE (Golden State Medical Supply), MEGESTROL ACETATE (Hi-Tech Pharmacal), MEGESTROL ACETATE (Major Pharmaceuticals), MEGESTROL ACETATE (McKesson Corporation dba SKY Packaging), MEGESTROL ACETATE (McKesson Corporation dba SKY Packaging), MEGESTROL ACETATE (Morton Grove Pharmaceuticals), MEGESTROL ACETATE (Mylan Institutional), MEGESTROL ACETATE (Par Pharmaceutical), MEGESTROL ACETATE (Par Pharmaceutical), MEGESTROL ACETATE (Par Pharmaceutical), MEGESTROL ACETATE (Pharmaceutical Associates), MEGESTROL ACETATE (Pharmaceutical Associates), MEGESTROL ACETATE (Precision Dose), MEGESTROL ACETATE (Precision Dose), MEGESTROL ACETATE (TWi Pharmaceuticals), MEGESTROL ACETATE (Teva Pharmaceuticals USA), MEGESTROL ACETATE (VistaPharm), MEGESTROL ACETATE (West-Ward Pharmaceuticals Corp.)

Classification
Anatomical Therapeutic Chemical (ATC) classification > G GENITO URINARY SYSTEM AND SEX HORMONES > G03 SEX HORMONES AND MODULATORS OF THE GENITAL SYSTEM > G03A HORMONAL CONTRACEPTIVES FOR SYSTEMIC USE > G03AC Progestogens > G03AC05 Megestrol
Anatomical Therapeutic Chemical (ATC) classification > G GENITO URINARY SYSTEM AND SEX HORMONES > G03 SEX HORMONES AND MODULATORS OF THE GENITAL SYSTEM > G03D PROGESTOGENS > G03DB Pregnadien derivatives > G03DB02 Megestrol
Anatomical Therapeutic Chemical (ATC) classification > L ANTINEOPLASTIC AND IMMUNOMODULATING AGENTS > L02 ENDOCRINE THERAPY > L02A HORMONES AND RELATED AGENTS > L02AB Progestogens > L02AB01 Megestrol
USP drug classification > Hormonal Agents, Stimulant/Replacement/Modifying (Sex Hormones/Modifiers) > Progestins > Megestrol
Drug groups > Hormonal agent > DG02004  Progesterone > DG00457  Megestrol
Drug groups > Hormonal agent > DG01666  Progesterone receptor agonist > DG00457  Megestrol
Drug classes > Endocrine and hormonal agent > DG02004  Progesterone
Target-based classification of drugs > Nuclear receptors > Estrogen like receptors > 3-Ketosteroid receptor > NR3C3 (PGR)

Comment
Progestin
Same as: C08151
ATC code: G03AC05 G03DB02 L02AB01
Chemical structure group: DG00457
Product (DG00457): D00952<US>

Cross-references
CAS: 595-33-5
PubChem: 7848015
LigandBox: D00952
NIKKAJI: J6.777F
